RALGDS: innate immunity interactions
Curated in InnateDB. Organism: Homo sapiens.

HRAS physically interacts with RALGDS (physical interaction). gst pull down, PMID 9150145; two hybrid, PMID 10783161; two hybrid, PMID 10545207; two hybrid, PMID 10922060; two hybrid, PMID 20936779; two hybrid, PMID 7809086; pull down, PMID 9150145; two hybrid, PMID 9038168; pull down, PMID 7809086; two hybrid, PMID 15031288; two hybrid, PMID 9154803; two hybrid, PMID 7972015; pull down, PMID 7972015; affinity chromatography technology, PMID 9516482; nuclear magnetic resonance, PMID 24441586
KRAS physically interacts with RALGDS (physical interaction). two hybrid, PMID 10783161; two hybrid, PMID 7809086; pull down, PMID 7809086; two hybrid, PMID 21988832
RALGDS physically interacts with RIT1 (physical interaction). two hybrid, PMID 10545207
RAP1A physically interacts with RALGDS (physical interaction). two hybrid, PMID 10922060; pull down, PMID 10085114; affinity chromatography technology, PMID 16142231; two hybrid, PMID 15856025
RIT2 physically interacts with RALGDS (physical interaction). two hybrid, PMID 10545207